Nf2: innate immunity interactions
Curated in InnateDB. Organism: Mus musculus.

- Grb2 interacts with Nf2 (physical association). anti bait coimmunoprecipitation, fibroblast, embryonic fibroblast cell line, PMID 16405865; affinity chromatography technology, PMID 16405865